L-tryptophan degradation via pyruvate pathway in Vibrio vulnificus (strain CMCP6)

Class: Amino-acid degradation

Sub-pathway: indole and pyruvate from L-tryptophan
Step 1 of 1: Tryptophanase, gene tnaA (VV2_0854), UniProt Q8D5Q4, EC 4.1.99.1
  L-tryptophan + H2O = indole + pyruvate + NH4(+) [RHEA:19553]
  Cofactors: pyridoxal 5'-phosphate
  Evidence for the pathway: by sequence model
